cilia- and flagella-associated protein 46
KEGG ortholog K24938
Symbol: CFAP46, TTC40

Functional classification
KEGG Orthology (KO) > Brite Hierarchies > Protein families: signaling and cellular processes > Cilium and associated proteins
Cilium and associated proteins > Motile cilia and associated proteins > Sperm associated proteins

Genes in model organisms
Homo sapiens (human): CFAP46
Mus musculus (house mouse): Cfap46
Rattus norvegicus (rat): Cfap46
Danio rerio (zebrafish): cfap46

References
Ayadi W et al. Identification of a novel methylated gene in nasopharyngeal carcinoma: TTC40. Biomed Res Int 2014:691742 (2014) PMID:25101295
